MNXR181386: alcohol dehydrogenase [NAD(P)+]

Reaction: NADH + (Z)-but-2-enal = butan-2-ol + NAD(+)
Not balanced or not checked.
Compounds:
- NADH (MNXM10; chebi:57945), C21H27N7O14P2, charge -2, SMILES NC(=O)C1=CN([C@@H]2O[C@H](COP(=O)([O-])OP(=O)([O-])OC[C@H]3O[C@@H](N4C=NC5=C4N=CN=C5N)[C@H](O)[C@@H]3O)[C@@H](O)[C@H]2O)C=CC1
- (Z)-but-2-enal (MNXM1364432; metacycM:CPD-7600), C4H6O, charge 0, SMILES C/C=C\C=O
- butan-2-ol (MNXM731152; chebi:35687), C4H10O, charge 0, SMILES CCC(C)O
- NAD(+) (MNXM8; chebi:57540), C21H26N7O14P2, charge -1, SMILES NC(=O)C1=CC=C[N+]([C@@H]2O[C@H](COP(=O)([O-])OP(=O)([O-])OC[C@H]3O[C@@H](N4C=NC5=C4N=CN=C5N)[C@H](O)[C@@H]3O)[C@@H](O)[C@H]2O)=C1
EC numbers: 1.1.1.71 (alcohol dehydrogenase [NAD(P)(+)])

The same reaction in each source database:
- ModelSEED rxn36051 (alcohol dehydrogenase [NAD(P)+]; ALCOHOL-DEHYDROGENASE-NADP+-RXN.c.metaexp.CPD-326_CPD-7600_NAD_NADH; alcohol dehydrogenase [NAD(P)]; alcohol:NAD(P)+ oxidoreductase; aldehyde reductase (NADPH/NADH); retinal reductase): NAD + 1-methyl-1-propanol = NADH + 3 H+ + (Z)-but-2-enal
